Erk- and PI3K-Akt-dependent cascades regulating mTOR signaling
Isolation and Growth of Smooth Muscle-Like Cells Derived from Tuberous Sclerosis Complex-2 Human Renal Angiomyolipoma . Elena Lesma, et al. Am J Pathol. 2005 Oct;167(4):1093-1103. PMC1603666, F9

Erk- and PI3K-Akt-dependent cascades regulating mTOR signaling. A: In normal condition, activation of either pathway results in the phosphorylation of both p90 ribosomal S6 kinase 1 (RSK1) and Akt that, in turn, are capable of phosphorylating tuberin directly. This inhibits tuberin function and promotes mTOR-mediated signaling. B: In TSC2 cells, the loss of tuberin releases the regulation of mTOR and, likely, may lead to the modification of ERK-RSK1 function with direct/indirect regulation of mTOR. This may explain the EGF requirement for A+ cell proliferation.

Candidate Homo sapiens genes, from OCR of the figure and alias matching: EGF, TSC1, TSC2, MTOR, RHEB
